TRIM46 (Homo sapiens): relations recorded in Comparative Toxicogenomics Database
Pathway Commons computed the links between genes from records about chemicals. Many just mean that two genes share a chemical or a treatment in the cited papers.

TRIM46 changes the state of CASP1 [PMID 18403674, 18604214, 23263486]; CCL2 [PMID 19158351, 23263486]; IL1B [PMID 18403674, 18604214, 21051542, 23263486, 36850003]; IL1RN [PMID 23263486, 36850003]; IL6 [PMID 23263486, 36850003]; PARP1 [PMID 23263486, 31152818]; PYCARD [PMID 23263486, 29960001]; TGFB1 [PMID 23263486, 27542954].
TRIM46 controls production of 7,9-dihydro-1H-purine-2,6,8(3H)-trione [PMID 23263486].
TRIM46 is affected by (-)-epigallocatechin 3-gallate [PMID 22079256]; 2-methylcholine [PMID 21179406]; 3,3',5-triiodo-L-thyronine [PMID 23397585]; N(alpha)-methyl-L-tryptophan [PMID 31054353]; aristolochic acid A [PMID 33212167]; atrazine [PMID 22378314]; benzo[a]pyrene [PMID 27901495]; cadmium dichloride [PMID 26472689]; hydralazine [PMID 17183730]; paracetamol [PMID 26690555]; potassium chromate [PMID 22079256]; propanal [PMID 26079696]; valproic acid [PMID 17183730].